Type: synthetic organic

Targets:
- MT1 receptor [MTNR1A] (agonist, full agonist; pKi 8.9-9.2; human; PMID 10696085, 9089668, 9618428, 2991499)
- MT2 receptor [MTNR1B] (agonist, full agonist; pKi 8.3-8.8; human; PMID 10696085, 9089668, 2991499)

Ligand: 6-hydroxymelatonin